L-tryptophan biosynthesis in Burkholderia cenocepacia (strain ATCC BAA-245 / DSM 16553 / LMG 16656 / NCTC 13227 / J2315 / CF5610) (Burkholderia cepacia (strain J2315))

Class: Amino-acid biosynthesis

Sub-pathway: L-tryptophan from chorismate
Step 2 of 5: Anthranilate phosphoribosyltransferase, gene trpD (BceJ2315_03990), UniProt B4E7A8, EC 2.4.2.18
  N-(5-phospho-beta-D-ribosyl)anthranilate + diphosphate = 5-phospho-alpha-D-ribose 1-diphosphate + anthranilate [RHEA:11768]
  Cofactors: Mg(2+)
  Function: Catalyzes the transfer of the phosphoribosyl group of 5-phosphorylribose-1-pyrophosphate (PRPP) to anthranilate to yield N-(5'-phosphoribosyl)-anthranilate (PRA).
  Evidence for the pathway: by sequence model
Step 5 of 5: Tryptophan synthase alpha chain, gene trpA (BceJ2315_44490), UniProt B4EFK2, EC 4.2.1.20
  (1S,2R)-1-C-(indol-3-yl)glycerol 3-phosphate + L-serine = D-glyceraldehyde 3-phosphate + L-tryptophan + H2O [RHEA:10532]
  Function: The alpha subunit is responsible for the aldol cleavage of indoleglycerol phosphate to indole and glyceraldehyde 3-phosphate.
  Evidence for the pathway: by sequence model
